MNXR150786: reaction in the MetaNetX namespace

Reaction: 11-oxo-beta-amyrin + a reduced flavin + O2 = an oxidized flavin + 30-hydroxy-11-oxo-beta-amyrin + H2O
Not balanced or not checked.
Compounds:
- 11-oxo-beta-amyrin (MNXM1371461; metacycM:CPD-13667), C30H48O2, charge 0, SMILES CC1(C)CC[C@]2(C)CC[C@]3(C)C(=CC(=O)C4[C@@]5(C)CC[C@H](O)C(C)(C)C5CC[C@]43C)C2C1
- a reduced flavin (MNXM728238; chebi:62787), C12H11N4O2*, charge 0, SMILES [*]N1C2=CC(C)=C(C)C=C2NC2=C1NC(=O)NC2=O
- O2 (MNXM735438; chebi:15379), O2, charge 0, SMILES O=O
- an oxidized flavin (MNXM729100; chebi:60531), C12H8N4O2*, charge -1, SMILES [*]N1C2=CC(C)=C(C)C=C2N=C2C(=O)[N-]C(=O)N=C21
- 30-hydroxy-11-oxo-beta-amyrin (MNXM734949; metacycM:CPD-13670), C30H48O3, charge 0, SMILES CC1(C)C2CC[C@]3(C)C(C(=O)C=C4C5C[C@@](C)(CO)CC[C@]5(C)CC[C@]43C)[C@@]2(C)CC[C@@H]1O
- H2O (WATER; mnx:WATER), H2O, charge 0, SMILES [H]O[H]

The same reaction in each source database:
- MetaCyc RXN-13492: 11-oxo-beta-amyrin + a reduced [NADPH-hemoprotein reductase] + dioxygen => 30-hydroxy-11-oxo-beta-amyrin + an oxidized [NADPH-hemoprotein reductase] + H2O
